A biochemical reaction

Equation:
GTP + Itaconate + CoA <=> GDP + Orthophosphate + Itaconyl-CoA

Compounds:
  Orthophosphate (C00009, H3PO4)
  CoA (C00010, C21H36N7O16P3S)
  GDP (C00035, C10H15N5O11P2)
  GTP (C00044, C10H16N5O14P3)
  Itaconate (C00490, C5H6O4)
  Itaconyl-CoA (C00531, C26H40N7O19P3S)

Substrate-product pairs:
  GDP / GTP (RC00002)
  CoA / Itaconyl-CoA (RC00004)
  Itaconate / Itaconyl-CoA (RC00014)

This reaction is itaconate:CoA ligase (GDP-forming).
KEGG reaction R02405

Enzymes:
  succinate---CoA ligase (GDP-forming) (EC 6.2.1.4)
